# protein giant
KEGG ortholog K09062
Symbol: GT

## Functional classification
KEGG Orthology (KO) > Brite Hierarchies > Protein families: genetic information processing > Transcription factors
Transcription factors > Eukaryotic type > Basic leucine zipper (bZIP) > ZIP only

## Genes in model organisms
Drosophila melanogaster (fruit fly): gt

## References
Capovilla M et al. The giant gene of Drosophila encodes a b-ZIP DNA-binding protein that regulates the expression of other segmentation gap genes. Development 114:99-112 (1992) PMID:1576969
